DCTN2
Type: protein
Organism: Homo sapiens
Identifier: Q13561
Protein name: Dynactin subunit 2

Curated causal relations that act on it:
- RZZ complex (complex: ZW10, ZWINT, KNTC1, ZWILCH) up-regulates the activity of DCTN2 by relocalization.
  Evidence (PMID 20462495; Homo sapiens, HeLa cell): ZW10 interacts with dynamitin, a subunit of the dynein-dynactin complex (Echeverri et al., 1996), thereby recruiting this motor to kinetochores
- ZW10 (Centromere/kinetochore protein zw10 homolog) up-regulates the activity of DCTN2 by relocalization; acting in RZZ complex.
  Evidence (PMID 20462495; Homo sapiens, HeLa cell): ZW10 interacts with dynamitin, a subunit of the dynein-dynactin complex (Echeverri et al., 1996), thereby recruiting this motor to kinetochores